A KEGG ortholog group

## Pathways
* Biosynthesis of ansamycins (map01051)
* Type I polyketide structures (map01052)

## Functional classification
* KEGG Orthology (KO) > Brite Hierarchies > Protein families: metabolism > Polyketide biosynthesis proteins
* Polyketide biosynthesis proteins > Polyketide tailoring proteins > Others

Name of this ortholog: 2-hydroxy-3-oxopropanoyl-[acyl-carrier-protein] 3-hydroxylase
KEGG ortholog K16026
Symbol: asm15, fkbI
EC: 1.2.99.11

## References
* Wenzel SC et al. On the biosynthetic origin of methoxymalonyl-acyl carrier protein, the substrate for incorporation of "glycolate" units into ansamitocin and soraphen A. J Am Chem Soc 128:14325-36 (2006) PMID:17076505
* Yu TW et al. The biosynthetic gene cluster of the maytansinoid antitumor agent ansamitocin from Actinosynnema pretiosum. Proc Natl Acad Sci U S A 99:7968-73 (2002) PMID:12060743
